RPC40 (SGD:S000006314)
Organism: Saccharomyces cerevisiae S288C
Type: Gene Ontology causal activity model

Annotated activities:
- RPC40 acts in tRNA transcription by RNA polymerase III [direct assay: PMID 3905793]
- RPC40 acts in transcription by RNA polymerase I [direct assay: PMID 9837969]
Other statements:
- RPC40 (contributes to DNA-directed RNA polymerase activity) [direct assay: PMID 3905793]
- RPC40 (contributes to DNA-directed RNA polymerase activity) [direct assay: PMID 9837969]
- RPC40 (part of RNA polymerase I complex) [direct assay: PMID 9837969]
- RPC40 (part of RNA polymerase III complex) [direct assay: PMID 3905793]